3-Oxostearoyl-[acp]
KEGG compound C16219
Also called: 3-Oxooctadecanoyl-[acp]; beta-Ketostearoyl-[acp]; 3-Ketostearoyl-[acp]

Properties:
  Formula: C18H33O2SR

Reactions:
  Hexadecanoyl-[acp] + Malonyl-[acyl-carrier protein] <=> 3-Oxostearoyl-[acp] + Acyl-carrier protein + CO2 (R07762, EC 2.3.1.179, 2.3.1.199)
  3-Oxostearoyl-[acp] + NADPH + H+ <=> (3R)-3-Hydroxyoctadecanoyl-[acyl-carrier protein] + NADP+ (R07763, EC 1.1.1.100, 2.3.1.-)

Pathways:
  Fatty acid biosynthesis (map00061)
  Metabolic pathways (map01100)
  Fatty acid metabolism (map01212)

Classification:
  Lipids > FA  Fatty acyls > FA07 Fatty esters > FA0706 Fatty acyl ACPs

Cross-references:
  PubChem: 47205527
